Synthesis of taxadiene 5Alpha- and 5Beta-ols (26 and 28)
The Early Stages of Taxol Biosynthesis: An Interim Report on the Synthesis and Identification of Early Pathway Metabolites. Jennifer Guerra-Bubb, et al. Nat Prod Rep. ;29(6):683-696. PMC3373433, SF6

Synthesis of taxadiene 5α- and 5β-ols (26 and 28).
